calyculin A
organism not stated, Comparative Toxicogenomics Database, MeSH C059041

Calyculin A results in decreased activity of protein:
- PPP1CC (PMID 17187072)
